Upstream negative regulators of the Hippo pathway
Adhesion to fibronectin regulates Hippo signaling via the FAK–Src–PI3K pathway. Nam-Gyun Kim, et al. J Cell Biol. 2015 Aug 3;210(3):503-515. PMC4523609, F9

Upstream negative regulators of the Hippo pathway. Soluble growth factors including EGF and LPA inactivate the growth-inhibitory Hippo pathway through the stimulation of PI3K–PDK1 signaling. EGFR, but not LPA, signaling depends on Src kinase. Integrin receptors bind to fibronectin (FN), and mechanical stimulus triggers FAK-Src signaling and leads to the activation of YAP in a PI3K–PDK1-dependent manner.

Automatic matches of the figure's words to Homo sapiens gene names (unchecked): EGFR, LPA, SRC, PDK1, LATS1, LATS2
Automatic matches of the figure's words to Mus musculus gene names (unchecked): Egfr, Src, Pdk1, Lats1, Lats2
